1D-1-guanidino-3-amino-1,3-dideoxy-scyllo-inositol transaminase
Rhea reaction RHEA:15497

Enzyme classification: EC 2.6.1.56, 1D-1-guanidino-3-amino-1,3-dideoxy-scyllo-inositol transaminase
Equation: 1D-1-guanidino-3-amino-1,3-dideoxy-scyllo-inositol + pyruvate = 1D-1-guanidino-1-deoxy-3-dehydro-scyllo-inositol + L-alanine
Left side:
- 1D-1-guanidino-3-amino-1,3-dideoxy-scyllo-inositol [1D-3-ammmonio-1-guanidiniumyl-1,3-dideoxy-scyllo-inositol(2+)]: CHEBI:58035; formula C7H18N4O4, charge 2; SMILES NC(=[NH2+])N[C@H]1[C@H](O)[C@@H](O)[C@H](O)[C@@H]([NH3+])[C@@H]1O
- pyruvate: CHEBI:15361; formula C3H3O3, charge -1; SMILES CC(=O)C(=O)[O-]
Right side:
- 1D-1-guanidino-1-deoxy-3-dehydro-scyllo-inositol [1D-1-guanidiniumyl-1-deoxy-3-dehydro-scyllo-inositol(1+)]: CHEBI:58291; formula C7H14N3O5, charge 1; SMILES NC(=[NH2+])N[C@H]1[C@H](O)[C@@H](O)[C@H](O)C(=O)[C@@H]1O
- L-alanine [L-alanine zwitterion]: CHEBI:57972; formula C3H7NO2, charge 0; SMILES C[C@H]([NH3+])C(=O)[O-]
Reaction SMILES (left to right): NC(=[NH2+])N[C@H]1[C@H](O)[C@@H](O)[C@H](O)[C@@H]([NH3+])[C@@H]1O.CC(=O)C(=O)[O-]>>NC(=[NH2+])N[C@H]1[C@H](O)[C@@H](O)[C@H](O)C(=O)[C@@H]1O.C[C@H]([NH3+])C(=O)[O-]
Status: approved, chemically balanced.
Gene Ontology function: GO:0047311 1D-1-guanidino-3-amino-1,3-dideoxy-scyllo-inositol:pyruvate transaminase activity
Cross-references: MetaCyc 2.6.1.56-RXN; KEGG R03502

Literature: PMID:4376579, PMID:5781017
